decreased reward leads to decreased methylation of dopamine transporter promoter
Key event relationship 1616, AOP-Wiki
Upstream event: decreased reward
Downstream event: decreased methylation of dopamine transporter promoter

Part of:
- Epigenetic modification of PPARG leading to adipogenesis (AOP 72)